Organism: Homo sapiens
Source: miRTarBase
Content: experimentally tested microRNA to target interactions; genes are those of the organism named

Weak evidence from HITS-CLIP, PMID 19536157 (5):
ABAT, CALN1, FRK, PRKX, ZNF224

Weak evidence from HITS-CLIP, PMID 23313552 (3):
- KLF10 (KLF transcription factor 10)
- P4HB (prolyl 4-hydroxylase subunit beta)
- SCD (stearoyl-CoA desaturase)

Weak evidence from HITS-CLIP, PMID 23824327 (4):
- C11orf87 (chromosome 11 open reading frame 87)
- C1orf115 (chromosome 1 open reading frame 115)
- MYOCD (myocardin)
- ZBTB8A (zinc finger and BTB domain containing 8A)

Weak evidence from HITS-CLIP, PMID 28735896 (1):
DPY19L3

Weak evidence from PAR-CLIP, PMID 20371350 (3):
EEF2, PTMA, SCOC

Weak evidence from PAR-CLIP, PMID 21572407 (8):
H2AZ1, RPL10, ZIC5, RAB10, GNB1, BLCAP, SAMD12, GATA6

Weak evidence from PAR-CLIP, PMID 22012620 (3):
DIAPH2, DDX6, HTR7

Weak evidence from PAR-CLIP, PMID 22100165 (1):
MSANTD3

Weak evidence from PAR-CLIP, PMID 22291592 (1):
- TOR1AIP2 (torsin 1A interacting protein 2)

Weak evidence from PAR-CLIP, PMID 23446348 (2):
- GINS4 (GINS complex subunit 4)
- NUFIP2 (nuclear FMR1 interacting protein 2)

Weak evidence from PAR-CLIP, PMID 23592263 (7):
ARMH3, LAMC1, LTBP2, P2RY2, PEX10, SECISBP2L, SNAPIN

Weak evidence from PAR-CLIP, PMID 24398324 (1):
- RAB25 (RAB25, member RAS oncogene family)

Weak evidence from PAR-CLIP, PMID 26701625 (10):
PPP2R1A, PABPN1, POTEG, ANXA6, TRMU, RHOA, CEP170B, POTEM, FKBP8, LUZP1

Weak evidence from PAR-CLIP, PMID 27292025 (7):
- IGSF8 (immunoglobulin superfamily member 8)
- TMEM184B (transmembrane protein 184B)
- RPL23A (ribosomal protein L23a)
- SLC38A9 (solute carrier family 38 member 9)
- ASAP1 (ArfGAP with SH3 domain, ankyrin repeat and PH domain 1)
- C5orf46 (chromosome 5 open reading frame 46)
- JPT2 (Jupiter microtubule associated homolog 2)

microRNA: hsa-miR-4520-3p
